MNXR152050: UDPglucose:indole-3-acetate beta-D-glucosyltransferase

Reaction: UDP + 1-O-(indol-3-ylacetyl)-beta-D-glucose = UDP-alpha-D-glucose + (indol-3-yl)acetate
Mass and charge balanced.
Compounds:
- UDP (MNXM1102128; chebi:58223), C9H11N2O12P2, charge -3, SMILES O=C1C=CN([C@@H]2O[C@H](COP(=O)([O-])OP(=O)([O-])[O-])[C@@H](O)[C@H]2O)C(=O)N1
- 1-O-(indol-3-ylacetyl)-beta-D-glucose (MNXM1879; chebi:17990), C16H19NO7, charge 0, SMILES O=C(CC1=CNC2=CC=CC=C12)O[C@@H]1O[C@H](CO)[C@@H](O)[C@H](O)[C@H]1O
- UDP-alpha-D-glucose (MNXM1364019; chebi:58885), C15H22N2O17P2, charge -2, SMILES O=C1C=CN([C@@H]2O[C@H](COP(=O)([O-])OP(=O)([O-])O[C@H]3O[C@H](CO)[C@@H](O)[C@H](O)[C@H]3O)[C@@H](O)[C@H]2O)C(=O)N1
- (indol-3-yl)acetate (MNXM383; chebi:30854), C10H8NO2, charge -1, SMILES O=C([O-])CC1=CNC2=C1C=CC=C2
EC numbers: 2.4.1.121 (indole-3-acetate beta-glucosyltransferase)

The same reaction in each source database:
- KEGG R03094 (UDPglucose:indole-3-acetate beta-D-glucosyltransferase): UDP-glucose + Indole-3-acetate <=> UDP + Indole-3-acetyl-beta-1-D-glucoside
- MetaCyc 2.4.1.121-RXN: UDP-alpha-D-glucose + (indol-3-yl)acetate => 1-O-(indol-3-ylacetyl)-beta-D-glucose + UDP
- Rhea 14921: (indol-3-yl)acetate + UDP-alpha-D-glucose = 1-O-(indol-3-ylacetyl)-beta-D-glucose + UDP
- SABIO-RK 2934: UDPglucose + Indole-3-acetate = UDP + Indole-3-acetyl-beta-1-D-glucose
- ModelSEED rxn02220 (UDPglucose:indole-3-acetate beta-D-glucosyltransferase; IAA-glucose synthase; IAGlu synthase; R03094; UDP-glucose:(indol-3-yl)acetate beta-D-glucosyltransferase; UDP-glucose:indol-3-ylacetate glucosyl-transferase; UDP-glucose:indol-3-ylacetate glucosyltransferase; UDP-glucose:indole-3-acetate beta-D-glucosyltransferase; UDPG-indol-3-ylacetyl glucosyl transferase; indol-3-ylacetylglucose synthase; indole-3-acetate beta-glucosyltransferase; uridine diphosphoglucose-indoleacetate glucosyltransferase): UDP-glucose + H+ + Indoleacetate = UDP + Indole-3-acetyl-beta-1-D-glucose
- ModelSEED rxn11976 (UDPglucose:indole-3-acetate beta-D-glucosyltransferase): UDP-glucose + H+ + Indoleacetate = UDP + Indole-3-acetyl-beta-1-D-glucoside
- ModelSEED rxn17505 (UDP-glucose:indol-3-ylacetate glucosyl-transferase; 2.4.1.121-RXN.c; IAA-glucose synthase; IAGlu synthase; UDP-glucose:(indol-3-yl)acetate beta-D-glucosyltransferase; UDP-glucose:indol-3-ylacetate glucosyltransferase; UDP-glucose:indole-3-acetate beta-D-glucosyltransferase; UDPG-indol-3-ylacetyl glucosyl transferase; indol-3-ylacetylglucose synthase; indole-3-acetate beta-glucosyltransferase; uridine diphosphoglucose-indoleacetate glucosyltransferase): H+ + Indoleacetate + UDP-GLUCOSE = UDP + Indole-3-acetyl-beta-1-D-glucose
